Methylglyoxal Metabolism in Shigella flexneri 2a str. 301
Subsystem of iSF_1195, a genome-scale metabolic model of Shigella flexneri 2a str. 301. It holds 8 reactions and 7 genes.

reaction | equation | compartment | EC | gene rule | PMID
Aminoacetone:oxygen oxidoreductase(deaminating)(flavin-containing) | Aminoacetone + H2O + O2 -> Hydrogen peroxide + Methylglyoxal + Ammonium | cytosol | 1.4.3.4, 1.4.3.21, 1.4.3.6 | - | -
Aldose reductase (methylglyoxal) | H+ + Methylglyoxal + NADPH -> Acetol cytosol + NADP+ | cytosol | 1.1.1.- | yqhE or dkgB or SF1442 or SF3047 | -
Glyoxalase III | H2O + Methylglyoxal -> H+ + D-Lactate | cytosol | 4.2.1.130 | - | -
L-Lactaldehyde:NADP+ 1-oxidoreductase | H+ + Methylglyoxal + NADPH -> L-Lactaldehyde + NADP+ | cytosol | 1.1.1.283, 1.2.1.49 | - | -
Lactoylglutathione lyase | Reduced glutathione + Methylglyoxal -> (R)-S-Lactoylglutathione | cytosol | 4.4.1.5 | gloA | -
Hydroxyacylglutathione hydrolase | H2O + (R)-S-Lactoylglutathione -> Reduced glutathione + H+ + D-Lactate | cytosol | 3.1.2.6 | gloB | -
Lacaldehyde reductase (R-propane-1,2-diol forming) | H+ + D-Lactaldehyde + NADH <-> (R)-Propane-1,2-diol + NAD+ | cytosol | 1.1.1.77 | - | -
Methylglyoxal synthase | Dihydroxyacetone phosphate -> Methylglyoxal + Phosphate | cytosol | 4.2.3.3 | mgsA | -

Genes: yqhE, dkgB, SF1442, SF3047, gloB, gloA, mgsA